Drug group: ALK inhibitor
KEGG drug group DG03136

Class:
Antineoplastic
DG01918  Tyrosine kinase inhibitor

Members:
D09731  Crizotinib (JAN/USAN/INN)  <JP/US>
D10551  Ceritinib (JAN/USAN/INN)  <JP/US>
Alectinib
D10542  Alectinib (USAN/INN)
D10450  Alectinib hydrochloride (JAN)  <JP/US>
D10866  Brigatinib (JAN/USAN)  <JP/US>
D11012  Lorlatinib (JAN/USAN/INN)  <JP/US>
Ensartinib
D11346  Ensartinib (USAN)
D11356  Ensartinib hydrochloride (USAN)  <US>
D13079  Neladalkib (USAN/INN)

Comment:
ATC code: L01ED
